YNCG0007C (SGD:S000006622)
GO-CAM causal activity model. Organism: Saccharomyces cerevisiae S288C.

Annotated activities:
- YNCG0007C acts in mitochondrial translation [mutant phenotype: PMID 17560369]
- YNCG0007C acts in translational elongation [curator inference: PMID 9023104]
- YNCG0007C has triplet codon-amino acid adaptor activity [mutant phenotype: PMID 17560369]
Other statements:
- YNCG0007C (located in cytosol) [direct assay: PMID 8915539]
- YNCG0007C (located in mitochondrion) [direct assay: PMID 8915539]